MNXR165568: 1-acylglycerophosphocholine O-acyltransferase

Reaction: a 1-acyl-sn-glycero-3-phosphocholine (MNXM1108002) + an acyl-CoA (MNXM729257) = a 1,2-diacyl-sn-glycero-3-phosphocholine (MNXM1364390) + CoA (MNXM727276)
Not balanced or not checked.
Compounds:
- a 1-acyl-sn-glycero-3-phosphocholine (MNXM1108002; chebi:58168), C9H19NO7P*, charge 0, SMILES [*]C(=O)OC[C@@H](O)COP(=O)([O-])OCC[N+](C)(C)C
- an acyl-CoA (MNXM729257; chebi:58342), C22H31N7O17P3S*, charge -4, SMILES [*]C(=O)SCCNC(=O)CCNC(=O)[C@H](O)C(C)(C)COP(=O)([O-])OP(=O)([O-])OC[C@H]1O[C@@H](N2C=NC3=C2N=CN=C3N)[C@H](O)[C@@H]1OP(=O)([O-])[O-]
- a 1,2-diacyl-sn-glycero-3-phosphocholine (MNXM1364390; chebi:57643), C10H18NO8P*2, charge 0, SMILES [*]C(=O)OC[C@H](COP(=O)([O-])OCC[N+](C)(C)C)OC([*])=O
- CoA (MNXM727276; chebi:57287), C21H32N7O16P3S, charge -4, SMILES CC(C)(COP(=O)([O-])OP(=O)([O-])OC[C@H]1O[C@@H](N2C=NC3=C2N=CN=C3N)[C@H](O)[C@@H]1OP(=O)([O-])[O-])[C@@H](O)C(=O)NCCC(=O)NCCS
EC numbers: 2.3.1.23 (1-acylglycerophosphocholine O-acyltransferase)

The same reaction in each source database:
- Rhea 12937: a 1-acyl-sn-glycero-3-phosphocholine + an acyl-CoA = a 1,2-diacyl-sn-glycero-3-phosphocholine + CoA
